OR4Q3 (Homo sapiens): relations recorded in Comparative Toxicogenomics Database
Pathway Commons computed the links between genes from records about chemicals. Many just mean that two genes share a chemical or a treatment in the cited papers.

OR4Q3 is affected by (+)-catechin [PMID 24763279]; CGP 52608 [PMID 28238834]; aflatoxin B1 [PMID 27153756]; cadmium atom [PMID 24376830]; paracetamol [PMID 26690555]; valproic acid [PMID 29154799].
OR4Q3 is in a complex with RORA.